Equation: (S)-malate + NAD(+) = pyruvate + CO2 + NADH
Left side:
- (S)-malate [(S)-malate(2−)]: CHEBI:15589; formula C4H4O5, charge -2; SMILES O=C([O-])C[C@H](O)C(=O)[O-]
- NAD(+) [NAD(1−)]: CHEBI:57540; formula C21H26N7O14P2, charge -1; SMILES NC(=O)c1ccc[n+]([C@@H]2O[C@H](COP(=O)([O-])OP(=O)([O-])OC[C@H]3O[C@@H](n4cnc5c(N)ncnc54)[C@H](O)[C@@H]3O)[C@@H](O)[C@H]2O)c1
Right side:
- pyruvate: CHEBI:15361; formula C3H3O3, charge -1; SMILES CC(=O)C(=O)[O-]
- CO2 [carbon dioxide]: CHEBI:16526; formula CO2, charge 0; SMILES O=C=O
- NADH [NADH(2−)]: CHEBI:57945; formula C21H27N7O14P2, charge -2; SMILES NC(=O)C1=CN([C@@H]2O[C@H](COP(=O)([O-])OP(=O)([O-])OC[C@H]3O[C@@H](n4cnc5c(N)ncnc54)[C@H](O)[C@@H]3O)[C@@H](O)[C@H]2O)C=CC1
Reaction SMILES (left to right): O=C([O-])C[C@H](O)C(=O)[O-].NC(=O)C1=CC=C[N+]([C@@H]2O[C@H](COP(=O)([O-])OP(=O)([O-])OC[C@H]3O[C@@H](N4C=NC5=C4N=CN=C5N)[C@H](O)[C@@H]3O)[C@@H](O)[C@H]2O)=C1>>CC(=O)C(=O)[O-].O=C=O.NC(=O)C1=CN([C@@H]2O[C@H](COP(=O)([O-])OP(=O)([O-])OC[C@H]3O[C@@H](N4C=NC5=C4N=CN=C5N)[C@H](O)[C@@H]3O)[C@@H](O)[C@H]2O)C=CC1
Status: approved, chemically balanced.

Enzymes curated in Swiss-Prot (126 proteins, 120 organisms):
- Arabidopsis thaliana (Mouse-ear cress): NAD-ME2 (Q8L7K9; experimental; PMID:18223148, PMID:20528775); NAD-ME1 (Q9SIU0; experimental; PMID:18223148, PMID:20528775)
- Ascaris suum (Pig roundworm) (Ascaris lumbricoides): (P27443; experimental; PMID:10441149, PMID:11009609)
- Bacillus subtilis (strain 168): malS (O34389; experimental; PMID:16788182); maeA (P45868; experimental; PMID:12949160, PMID:16788182); mleA (P54572; experimental; PMID:16788182)
- Geobacillus stearothermophilus (Bacillus stearothermophilus): (P16468; experimental; PMID:2644282)
- Homo sapiens (Human): ME2 (P23368; experimental; PMID:12121650, PMID:1993674)
- Acinetobacter baylyi (strain ATCC 33305 / BD413 / ADP1): maeA (Q6FFL8; by sequence model)
- Aeromonas hydrophila subsp. hydrophila (strain ATCC 7966 / DSM 30187 / BCRC 13018 / CCUG 14551 / JCM 1027 / KCTC 2358 / NCIMB 9240 / NCTC 8049): maeA (A0KHR8; by sequence model)
- Aeromonas salmonicida (strain A449): maeA (A4SKE9; by sequence model)
- Aliivibrio fischeri (strain ATCC 700601 / ES114) (Vibrio fischeri): maeA (Q5E4J3; by sequence model)
- Aliivibrio fischeri (strain MJ11) (Vibrio fischeri): maeA (B5FEY5; by sequence model)
- Aliivibrio salmonicida (strain LFI1238) (Vibrio salmonicida (strain LFI1238)): maeA (B6EK11; by sequence model)
- Amaranthus hypochondriacus (Prince-of-Wales feather) (Amaranthus hybridus var. hypochondriacus): (P37224; by similarity)
- Bdellovibrio bacteriovorus (strain ATCC 15356 / DSM 50701 / NCIMB 9529 / HD100): maeA (Q6MJE4; by sequence model)
- Citrobacter koseri (strain ATCC BAA-895 / CDC 4225-83 / SGSC4696): maeA (A8AGN6; by sequence model)
- Colwellia psychrerythraea (strain 34H / ATCC BAA-681) (Vibrio psychroerythus): maeA (Q47WB0; by sequence model)
- Cronobacter sakazakii (strain ATCC BAA-894) (Enterobacter sakazakii): maeA (A7MN74; by sequence model)
- Cryptococcus neoformans (strain H99 / ATCC 208821 / CBS 10515 / FGSC 9487) (Cryptococcus neoformans var. grubii serotype A): MAE102 (J9VVW8; by similarity)
- Edwardsiella ictaluri (strain 93-146): maeA (C5BCM3; by sequence model)
- Enterobacter sp. (strain 638): maeA (A4WAJ3; by sequence model)
- Erwinia tasmaniensis (strain DSM 17950 / CFBP 7177 / CIP 109463 / NCPPB 4357 / Et1/99): maeA (B2VIF2; by sequence model)
- Escherichia coli (strain 55989 / EAEC): maeA (B7L7H9; by sequence model)
- Escherichia coli (strain ATCC 8739 / DSM 1576 / NBRC 3972 / NCIMB 8545 / WDCM 00012 / Crooks): maeA (B1IRX9; by sequence model)
- Escherichia coli (strain K12 / DH10B): maeA (B1XE70; by sequence model)
- Escherichia coli (strain K12 / MC4100 / BW2952): maeA (C4ZWP8; by sequence model)
- Escherichia coli (strain K12): maeA (P26616)
- Escherichia coli (strain SMS-3-5 / SECEC): maeA (B1LFD8; by sequence model)
- Escherichia coli (strain UTI89 / UPEC): maeA (Q1RBT9; by sequence model)
- Escherichia coli O127:H6 (strain E2348/69 / EPEC): maeA (B7URL9; by sequence model)
- Escherichia coli O139:H28 (strain E24377A / ETEC): maeA (A7ZLS1; by sequence model)
- Escherichia coli O157:H7: maeA (Q8XAS9; by sequence model)
- Escherichia coli O157:H7 (strain EC4115 / EHEC): maeA (B5Z1T9; by sequence model)
- Escherichia coli O17:K52:H18 (strain UMN026 / ExPEC): maeA (B7N4P2; by sequence model)
- Escherichia coli O1:K1 / APEC: maeA (A1AB75; by sequence model)
- Escherichia coli O45:K1 (strain S88 / ExPEC): maeA (B7MMW1; by sequence model)
- Escherichia coli O6:H1 (strain CFT073 / ATCC 700928 / UPEC): maeA (Q8FHH1; by sequence model)
- Escherichia coli O6:K15:H31 (strain 536 / UPEC): maeA (Q0THU1; by sequence model)
- Escherichia coli O7:K1 (strain IAI39 / ExPEC): maeA (B7NHU3; by sequence model)
- Escherichia coli O8 (strain IAI1): maeA (B7LZ73; by sequence model)
- Escherichia coli O81 (strain ED1a): maeA (B7MUR3; by sequence model)
- Escherichia coli O9:H4 (strain HS): maeA (A8A036; by sequence model)
- Escherichia fergusonii (strain ATCC 35469 / DSM 13698 / CCUG 18766 / IAM 14443 / JCM 21226 / LMG 7866 / NBRC 102419 / NCTC 12128 / CDC 0568-73): maeA (B7LQX1; by sequence model)
- Idiomarina loihiensis (strain ATCC BAA-735 / DSM 15497 / L2-TR): maeA (Q5QWY8; by sequence model)
- Klebsiella pneumoniae subsp. pneumoniae (strain ATCC 700721 / MGH 78578): maeA (A6T9K7; by sequence model)
- Klebsiella variicola (strain 342) (Klebsiella pneumoniae): maeA (B5XX25; by sequence model)
- Mus musculus (Mouse): Me2 (Q99KE1; by similarity)
- Mycobacterium tuberculosis (strain ATCC 25618 / H37Rv): mez (P9WK25)
- Mycobacterium tuberculosis (strain CDC 1551 / Oshkosh): mez (P9WK24)
- Pectobacterium atrosepticum (strain SCRI 1043 / ATCC BAA-672) (Erwinia carotovora subsp. atroseptica): maeA (Q6D3B3; by sequence model)
- Pectobacterium carotovorum subsp. carotovorum (strain PC1): maeA (C6DDS6; by sequence model)
- Photobacterium profundum (strain SS9): maeA2 (Q6LHK5; by sequence model); maeA1 (Q6LQM6; by sequence model)
- Photorhabdus laumondii subsp. laumondii (strain DSM 15139 / CIP 105565 / TT01) (Photorhabdus luminescens subsp. laumondii): maeA (Q7N6K4; by sequence model)
- Proteus mirabilis (strain HI4320): maeA (B4ESY2; by sequence model)
- Pseudomonas aeruginosa (strain ATCC 15692 / DSM 22644 / CIP 104116 / JCM 14847 / LMG 12228 / 1C / PRS 101 / PAO1): maeA (Q9HYD5; by sequence model)
- Pseudomonas aeruginosa (strain LESB58): maeA (B7UWK9; by sequence model)
- Pseudomonas aeruginosa (strain UCBPP-PA14): maeA (Q02QW0; by sequence model)
- Pseudomonas paraeruginosa (strain DSM 24068 / PA7) (Pseudomonas aeruginosa (strain PA7)): maeA (A6V1V5; by sequence model)
- Pseudomonas savastanoi pv. phaseolicola (strain 1448A / Race 6) (Pseudomonas syringae pv. phaseolicola (strain 1448A / Race 6)): maeA (Q48LC8; by sequence model)
- Pseudomonas syringae pv. syringae (strain B728a): maeA (Q4ZW63; by sequence model)
- Pseudomonas syringae pv. tomato (strain ATCC BAA-871 / DC3000): maeA (Q87Y79; by sequence model)
- Psychrobacter arcticus (strain DSM 17307 / VKM B-2377 / 273-4): maeA (Q4FRX3; by sequence model)
- Psychrobacter cryohalolentis (strain ATCC BAA-1226 / DSM 17306 / VKM B-2378 / K5): maeA (Q1QC40; by sequence model)
- Psychromonas ingrahamii (strain DSM 17664 / CCUG 51855 / 37): maeA (A1SSC6; by sequence model)
- Rhizobium meliloti (strain 1021) (Ensifer meliloti) (Sinorhizobium meliloti): dme (O30807)
- Saccharomyces cerevisiae (strain ATCC 204508 / S288c) (Baker's yeast): MAE1 (P36013; by similarity)
- Salmonella agona (strain SL483): maeA (B5F5W5; by sequence model)
- Salmonella arizonae (strain ATCC BAA-731 / CDC346-86 / RSK2980): maeA (A9MR05; by sequence model)
- Salmonella choleraesuis (strain SC-B67): maeA (Q57P88; by sequence model)
- Salmonella dublin (strain CT_02021853): maeA (B5FHJ6; by sequence model)
- Salmonella enteritidis PT4 (strain P125109): maeA (B5QTN6; by sequence model)
- Salmonella gallinarum (strain 287/91 / NCTC 13346): maeA (B5RAB4; by sequence model)
- Salmonella heidelberg (strain SL476): maeA (B4TII8; by sequence model)
- Salmonella newport (strain SL254): maeA (B4T5V6; by sequence model)
- Salmonella paratyphi A (strain ATCC 9150 / SARB42): maeA (Q5PHY7; by sequence model)
- Salmonella paratyphi B (strain ATCC BAA-1250 / SPB7): maeA (A9MYU8; by sequence model)
- Salmonella schwarzengrund (strain CVM19633): maeA (B4TW15; by sequence model)
- Salmonella typhi: maeA (Q8Z728; by sequence model)
- Salmonella typhimurium (strain LT2 / SGSC1412 / ATCC 700720): maeA (Q8ZPE8; by sequence model)
- Schizosaccharomyces pombe (strain 972 / ATCC 24843) (Fission yeast): mae2 (P40375)
- Serratia proteamaculans (strain 568): maeA (A8GC31; by sequence model)
- Shewanella amazonensis (strain ATCC BAA-1098 / SB2B): maeA (A1S8W7; by sequence model)
- Shewanella baltica (strain OS155 / ATCC BAA-1091): maeA (A3D0E1; by sequence model)
- Shewanella baltica (strain OS185): maeA (A6WSH0; by sequence model)
- Shewanella baltica (strain OS195): maeA (A9L2F4; by sequence model)
- Shewanella baltica (strain OS223): maeA (B8E835; by sequence model)
- Shewanella denitrificans (strain OS217 / ATCC BAA-1090 / DSM 15013): maeA (Q12RA0; by sequence model)
- Shewanella frigidimarina (strain NCIMB 400): maeA (Q086X9; by sequence model)
- Shewanella halifaxensis (strain HAW-EB4): maeA (B0TRQ2; by sequence model)
- Shewanella loihica (strain ATCC BAA-1088 / PV-4): maeA (A3QH80; by sequence model)
- Shewanella oneidensis (strain ATCC 700550 / JCM 31522 / CIP 106686 / LMG 19005 / NCIMB 14063 / MR-1): maeA (Q8EAP2; by sequence model)
- Shewanella pealeana (strain ATCC 700345 / ANG-SQ1): maeA (A8H7G5; by sequence model)
- Shewanella piezotolerans (strain WP3 / JCM 13877): maeA (B8CQT6; by sequence model)
- Shewanella putrefaciens (strain CN-32 / ATCC BAA-453): maeA (A4Y3I1; by sequence model)
- Shewanella sediminis (strain HAW-EB3): maeA (A8FZ49; by sequence model)
- Shewanella sp. (strain ANA-3): maeA (A0KT69; by sequence model)
- Shewanella sp. (strain MR-4): maeA (Q0HFA9; by sequence model)
- Shewanella sp. (strain MR-7): maeA (Q0HYM7; by sequence model)
- Shewanella sp. (strain W3-18-1): maeA (A1RNF8; by sequence model)
- Shewanella woodyi (strain ATCC 51908 / MS32): maeA (B1KFN0; by sequence model)
- Shigella boydii serotype 18 (strain CDC 3083-94 / BS512): maeA (B2U1M1; by sequence model)
- Shigella boydii serotype 4 (strain Sb227): maeA (Q320R8; by sequence model)
- Shigella flexneri: maeA (Q83ML6; by sequence model)
- Shigella flexneri serotype 5b (strain 8401): maeA (Q0T457; by sequence model)
- Shigella sonnei (strain Ss046): maeA (Q3Z1M2; by sequence model)
- Sodalis glossinidius (strain morsitans): maeA (Q2NUD3; by sequence model)
- Solanum tuberosum (Potato): (P37221; by similarity); (P37225)
- Vibrio campbellii (strain ATCC BAA-1116): maeA (A7N025; by sequence model)
- Vibrio cholerae serotype O1 (strain ATCC 39315 / El Tor Inaba N16961): maeA (Q9KSR8; by sequence model)
- Vibrio cholerae serotype O1 (strain ATCC 39541 / Classical Ogawa 395 / O395): maeA (A5F1Z0; by sequence model)
- Vibrio parahaemolyticus serotype O3:K6 (strain RIMD 2210633): maeA (Q87Q92; by sequence model)
- Vibrio vulnificus (strain CMCP6): maeA (Q8D911; by sequence model)
- Vibrio vulnificus (strain YJ016): maeA2 (Q7MJC0; by sequence model); maeA1 (Q7MLG3; by sequence model)
- Yersinia enterocolitica serotype O:8 / biotype 1B (strain NCTC 13174 / 8081): maeA (A1JTY5; by sequence model)
- Yersinia pestis: maeA (Q8ZG09; by sequence model)
- Yersinia pestis (strain Pestoides F): maeA (A4TKN8; by sequence model)
- Yersinia pestis bv. Antiqua (strain Antiqua): maeA (Q1C9U8; by sequence model)
- Yersinia pestis bv. Antiqua (strain Nepal516): maeA (Q1CGT4; by sequence model)
- Yersinia pseudotuberculosis serotype I (strain IP32953): maeA (Q66C80; by sequence model)
- Yersinia pseudotuberculosis serotype IB (strain PB1/+): maeA (B2JZJ5; by sequence model)
- Yersinia pseudotuberculosis serotype O:1b (strain IP 31758): maeA (A7FJK4; by sequence model)
- Yersinia pseudotuberculosis serotype O:3 (strain YPIII): maeA (B1JPZ6; by sequence model)

Literature: PMID:17215140, PMID:18223148, PMID:20528775, PMID:17557829

Enzyme classification: EC 1.1.1.38, malate dehydrogenase (oxaloacetate-decarboxylating); EC 1.1.1.39, malate dehydrogenase (decarboxylating)
Gene Ontology function: GO:0004471 malate dehydrogenase (decarboxylating) (NAD+) activity
Cross-references: EcoCyc 1.1.1.39-RXN; MetaCyc 1.1.1.39-RXN; Reactome R-HSA-9012268.5; KEGG R00214
Rhea entry RHEA:12653.
